tamarixetin
Mus musculus, Comparative Toxicogenomics Database, MeSH C508967

Tamarixetin results in increased activity of protein:
- Casp3 (PMID 12826665)
- Nr1i2 (PMID 26238175)

Tamarixetin results in decreased phosphorylation of protein:
- Akt1 (PMID 12826665)

Interactions in context:
- tamarixetin inhibits the reaction [Tetrachlorodibenzodioxin results in increased activity of AHR protein] (PMID 17090139)
